MNXR143453: Major Facilitator(MFS)

Reaction: 2-hydroxybutanoate [side 1] + all-trans-retinoate [side 2] = 2-hydroxybutanoate [side 2] + all-trans-retinoate [side 1]
Mass and charge balanced. Transport between compartments.
Compounds:
- 2-hydroxybutanoate (MNXM1363880; chebi:64552), C4H7O3, charge -1, SMILES CCC(O)C(=O)[O-]
- all-trans-retinoate (MNXM1364381; chebi:35291), C20H27O2, charge -1, SMILES CC1=C(/C=C/C(C)=C/C=C/C(C)=C/C(=O)[O-])C(C)(C)CCC1
EC numbers: 2.A.1.13.1

The same reaction in each source database:
- BiGG r2092 (Major Facilitator(MFS)): 2 Hydroxybutyrate C4H7O3 [extracellular] + Retinoate [cytosol] = 2 Hydroxybutyrate C4H7O3 [cytosol] + Retinoate [extracellular]
